# O1d-O2b:*-P1b:S4a-S4a
KEGG reaction class RC02809 (atom-type changes at the reaction centre, the different atoms and the matched atoms)

## Substrate-product pairs
- Sulfate / Adenylyl sulfate

## Reactions
- Adenylyl sulfate + ATP <=> Sulfate + P1,P4-Bis(5'-adenosyl)tetraphosphate (R01618)
- Adenylyl sulfate + Ammonia <=> Adenosine 5'-phosphoramidate + Sulfate (R01619)
- ATP + Sulfate <=> Diphosphate + Adenylyl sulfate (R00529)
- ADP + Sulfate <=> Orthophosphate + Adenylyl sulfate (R00530)
- Adenylyl sulfate + H2O <=> AMP + Sulfate (R00531)

## Pathways
- Purine metabolism (rn00230)
- Monobactam biosynthesis (rn00261)
- Sulfur metabolism (rn00920)
- Metabolic pathways (rn01100)
- Biosynthesis of secondary metabolites (rn01110)
- Microbial metabolism in diverse environments (rn01120)

## Orthologs
- bifunctional enzyme CysN/CysC [EC:2.7.7.4 2.7.1.25] (K00955)
- sulfate adenylyltransferase subunit 1 [EC:2.7.7.4] (K00956)
- sulfate adenylyltransferase subunit 2 [EC:2.7.7.4] (K00957)
- sulfate adenylyltransferase [EC:2.7.7.4] (K00958)
- sulfate adenylyltransferase (ADP) / ATP adenylyltransferase [EC:2.7.7.5 2.7.7.53] (K00988)
- 3'-phosphoadenosine 5'-phosphosulfate synthase [EC:2.7.7.4 2.7.1.25] (K13811)
- sulfate adenylyltransferase (ADP) / adenylylsulfatase [EC:2.7.7.5 3.6.2.1] (K22966)
